# Dopaminergic synapse - Homo sapiens (human)
KEGG pathway hsa04728
Organism: Homo sapiens (human) (Eukaryotes > Animals > Mammals > Primates)
Class: Organismal Systems > Nervous system

Dopamine (DA) is an important and prototypical slow neurotransmitter in the mammalian brain, where it controls a variety of functions including locomotor activity, motivation and reward, learning and memory, and endocrine regulation. Once released from presynaptic axonal terminals, DA interacts with at least five receptor subtypes in the central nervous system (CNS), which have been divided into two groups: the D1-like receptors (D1Rs), comprising D1 and D5 receptors, both positively coupled to adenylyl cyclase and cAMP production, and the D2-like receptors (D2Rs), comprising D2, D3, and D4 receptors, whose activation results in inhibition of adenylyl cyclase and suppression of cAMP production. In addition, D1Rs and D2Rs modulate intracellular Ca2+ levels and a number of Ca2+ -dependent intracellular signaling processes. Through diverse cAMP- and Ca2+-dependent and - independent mechanisms, DA influences neuronal activity, synaptic plasticity, and behavior. Presynaptically localized D2Rs regulate synthesis and release of DA as the main autoreceptor of the dopaminergic system.

## Interactions and regulation
* Dopamine activates DRD2, DRD1, DRD5 and DRD3/DRD4.
* DRD2 indirectly inhibits TH.
* DRD5 activates GNAQ and GNAL/GNAS.
* GNAL/GNAS activates ADCY5.
* ADCY5 activates 3',5'-Cyclic AMP.
* 3',5'-Cyclic AMP activates PRKACA/PRKACB/PRKACG.
* PRKACA/PRKACB/PRKACG activates CREB3 group (CREB3, CREB1, ATF2, ATF6B, CREB3L4, ATF4, CREB3L2, CREB3L3, CREB3L1, CREB5), PPP1R1B, CACNA1C/CACNA1D, GRIN2A/GRIN2B and GRIA1 group (GRIA1, GRIA2, GRIA3, GRIA4) by phosphorylation.
* PRKACA/PRKACB/PRKACG indirectly activates MAPK14 group (MAPK14, MAPK8, MAPK11, MAPK9, MAPK10, MAPK13, MAPK12).
* PRKACA/PRKACB/PRKACG inhibits SCN1A by phosphorylation.
* MAPK14 group activates FOS.
* PPP1R1B inhibits PPP1CA/PPP1CB/PPP1CC.
* PPP1CA/PPP1CB/PPP1CC inhibits CACNA1C/CACNA1D, GRIN2A/GRIN2B and GRIA1 group by dephosphorylation.
* GNAQ activates PLCB1 group (PLCB1, PLCB2, PLCB3, PLCB4).
* PLCB1 group activates D-myo-Inositol 1,4,5-trisphosphate and Diacylglycerol.
* D-myo-Inositol 1,4,5-trisphosphate activates ITPR1/ITPR2/ITPR3.
* Diacylglycerol activates PRKCA/PRKCB/PRKCG.
* PRKCA/PRKCB/PRKCG activates FOS.
* DRD1 activates GNAQ and GNAL/GNAS.
* DRD1 binds CALY.
* DRD2 activates SLC6A3.
* DRD2 activates GNB5 group (GNB5, GNAI1, GNAI2, GNAI3, GNAO1, GNB1, GNB2, GNB3, GNG3, GNG4, GNG5, GNG7, GNG10, GNG11, GNGT1, GNGT2, GNG13, GNG2, GNG12, GNB4, GNG8) and the complex of ARRB1/ARRB2 + PPP2R3B group (PPP2R3B, PPP2R3C, PPP2CA, PPP2CB, PPP2R1A, PPP2R1B, PPP2R2A, PPP2R2B, PPP2R2C, PPP2R3A, PPP2R5A, PPP2R5B, PPP2R5C, PPP2R5D, PPP2R5E, PPP2R2D).
* GNB5 group activates KCNJ3 group (KCNJ3, KCNJ5, KCNJ6, KCNJ9) and PLCB1 group.
* GNB5 group inhibits CACNA1A/CACNA1B, SCN1A and ADCY5.
* DRD3/DRD4 activates GNB5 group.
* Calcium cation activates CALML6 group (CALML6, CALML5, CALM1, CALM2, CALM3, CALML3, CALML4), PRKCA/PRKCB/PRKCG and CREB3 group.
* CALML6 group activates PPP3CA/PPP3CB/PPP3CC and CAMK2A group (CAMK2A, CAMK2B, CAMK2D, CAMK2G).
* PPP3CA/PPP3CB/PPP3CC inhibits PPP1R1B and CACNA1C/CACNA1D by dephosphorylation.
* PPP2R3B group inhibits AKT3/AKT1/AKT2 by dephosphorylation.
* AKT3/AKT1/AKT2 inhibits GSK3A/GSK3B by phosphorylation.
* GSK3A/GSK3B indirectly inhibits GRIN2A/GRIN2B and the complex of KIF5A/KIF5B/KIF5C + GRIA1 group.
* GSK3A/GSK3B indirectly activates the complex of CLOCK + BMAL1.

## Genes
* AKT3 (10000): AKT serine/threonine kinase 3 [K04456; EC 2.7.11.1]
* CREB3 (10488): cAMP responsive element binding protein 3 [K09048]
* GNB5 (10681): G protein subunit beta 5 [K04539]
* ADCY5 (111): adenylate cyclase 5 [K08045; EC 4.6.1.1]
* TOMT (120356740): transmembrane O-methyltransferase [K00545; EC 2.1.1.6]
* COMT (1312): catechol-O-methyltransferase [K00545; EC 2.1.1.6]
* CREB1 (1385): cAMP responsive element binding protein 1 [K05870]
* ATF2 (1386): activating transcription factor 2 [K04450]
* ATF6B (1388): activating transcription factor 6 beta [K09049]
* MAPK14 (1432): mitogen-activated protein kinase 14 [K04441; EC 2.7.11.24]
* CREB3L4 (148327): cAMP responsive element binding protein 3 like 4 [K09048]
* CALML6 (163688): calmodulin like 6 [K02183]
* DDC (1644): dopa decarboxylase [K01593; EC 4.1.1.28, 4.1.1.105]
* DRD1 (1812): dopamine receptor D1 [K04144]
* DRD2 (1813): dopamine receptor D2 [K04145]
* DRD3 (1814): dopamine receptor D3 [K04146]
* DRD4 (1815): dopamine receptor D4 [K04147]
* DRD5 (1816): dopamine receptor D5 [K05840]
* AKT1 (207): AKT serine/threonine kinase 1 [K04456; EC 2.7.11.1]
* AKT2 (208): AKT serine/threonine kinase 2 [K04456; EC 2.7.11.1]
* LRTOMT (220074): leucine rich transmembrane and O-methyltransferase domain containing [K00545; EC 2.1.1.6]
* PLCB1 (23236): phospholipase C beta 1 [K05858; EC 3.1.4.11]
* FOS (2353): Fos proto-oncogene, AP-1 transcription factor subunit [K04379]
* GNAI1 (2770): G protein subunit alpha i1 [K04630]
* GNAI2 (2771): G protein subunit alpha i2 [K04630]
* GNAI3 (2773): G protein subunit alpha i3 [K04630]
* GNAL (2774): G protein subunit alpha L [K04633]
* GNAO1 (2775): G protein subunit alpha o1 [K04534]
* GNAQ (2776): G protein subunit alpha q [K04634]
* GNAS (2778): GNAS complex locus [K04632]
* GNB1 (2782): G protein subunit beta 1 [K04536]
* GNB2 (2783): G protein subunit beta 2 [K04537]
* GNB3 (2784): G protein subunit beta 3 [K07825]
* GNG3 (2785): G protein subunit gamma 3 [K04540]
* GNG4 (2786): G protein subunit gamma 4 [K04541]
* GNG5 (2787): G protein subunit gamma 5 [K04542]
* GNG7 (2788): G protein subunit gamma 7 [K04543]
* GNG10 (2790): G protein subunit gamma 10 [K04545]
* GNG11 (2791): G protein subunit gamma 11 [K04546]
* GNGT1 (2792): G protein subunit gamma transducin 1 [K04548]
* GNGT2 (2793): G protein subunit gamma transducin 2 [K04549]
* PPP2R3B (28227): protein phosphatase 2 regulatory subunit B''beta [K11583]
* GRIA1 (2890): glutamate ionotropic receptor AMPA type subunit 1 [K05197]
* GRIA2 (2891): glutamate ionotropic receptor AMPA type subunit 2 [K05198]
* GRIA3 (2892): glutamate ionotropic receptor AMPA type subunit 3 [K05199]
* GRIA4 (2893): glutamate ionotropic receptor AMPA type subunit 4 [K05200]
* GRIN2A (2903): glutamate ionotropic receptor NMDA type subunit 2A [K05209]
* GRIN2B (2904): glutamate ionotropic receptor NMDA type subunit 2B [K05210]
* GSK3A (2931): glycogen synthase kinase 3 alpha [K08822; EC 2.7.11.26]
* GSK3B (2932): glycogen synthase kinase 3 beta [K03083; EC 2.7.11.26]
* ITPR1 (3708): inositol 1,4,5-trisphosphate receptor type 1 [K04958]
* ITPR2 (3709): inositol 1,4,5-trisphosphate receptor type 2 [K04959]
* ITPR3 (3710): inositol 1,4,5-trisphosphate receptor type 3 [K04960]
* KCNJ3 (3760): potassium inwardly rectifying channel subfamily J member 3 [K04997]
* KCNJ5 (3762): potassium inwardly rectifying channel subfamily J member 5 [K04999]
* KCNJ6 (3763): potassium inwardly rectifying channel subfamily J member 6 [K05000]
* KCNJ9 (3765): potassium inwardly rectifying channel subfamily J member 9 [K05002]
* KIF5A (3798): kinesin family member 5A [K10396; EC 5.6.1.3]
* KIF5B (3799): kinesin family member 5B [K10396; EC 5.6.1.3]
* KIF5C (3800): kinesin family member 5C [K10396; EC 5.6.1.3]
* BMAL1 (406): basic helix-loop-helix ARNT like 1 [K02296]
* ARRB1 (408): arrestin beta 1 [K04439]
* ARRB2 (409): arrestin beta 2 [K04439]
* MAOA (4128): monoamine oxidase A [K00274; EC 1.4.3.4]
* MAOB (4129): monoamine oxidase B [K00274; EC 1.4.3.4]
* ATF4 (468): activating transcription factor 4 [K04374]
* CALY (50632): calcyon neuron specific vesicular protein [K15493]
* GNG13 (51764): G protein subunit gamma 13 [K04547]
* CALML5 (51806): calmodulin like 5 [K02183]
* PLCB2 (5330): phospholipase C beta 2 [K05858; EC 3.1.4.11]
* PLCB3 (5331): phospholipase C beta 3 [K05858; EC 3.1.4.11]
* PLCB4 (5332): phospholipase C beta 4 [K05858; EC 3.1.4.11]
* GNG2 (54331): G protein subunit gamma 2 [K07826]
* PPP1CA (5499): protein phosphatase 1 catalytic subunit alpha [K06269; EC 3.1.3.16]
* PPP1CB (5500): protein phosphatase 1 catalytic subunit beta [K06269; EC 3.1.3.16]
* PPP1CC (5501): protein phosphatase 1 catalytic subunit gamma [K06269; EC 3.1.3.16]
* PPP2R3C (55012): protein phosphatase 2 regulatory subunit B''gamma [K11583]
* PPP2CA (5515): protein phosphatase 2 catalytic subunit alpha [K04382; EC 3.1.3.16]
* PPP2CB (5516): protein phosphatase 2 catalytic subunit beta [K04382; EC 3.1.3.16]
* PPP2R1A (5518): protein phosphatase 2 scaffold subunit Aalpha [K03456]
* PPP2R1B (5519): protein phosphatase 2 scaffold subunit Abeta [K03456]
* PPP2R2A (5520): protein phosphatase 2 regulatory subunit Balpha [K04354]
* PPP2R2B (5521): protein phosphatase 2 regulatory subunit Bbeta [K04354]
* PPP2R2C (5522): protein phosphatase 2 regulatory subunit Bgamma [K04354]
* PPP2R3A (5523): protein phosphatase 2 regulatory subunit B''alpha [K11583]
* PPP2R5A (5525): protein phosphatase 2 regulatory subunit B'alpha [K11584]
* PPP2R5B (5526): protein phosphatase 2 regulatory subunit B'beta [K11584]
* PPP2R5C (5527): protein phosphatase 2 regulatory subunit B'gamma [K11584]
* PPP2R5D (5528): protein phosphatase 2 regulatory subunit B'delta [K11584]
* PPP2R5E (5529): protein phosphatase 2 regulatory subunit B'epsilon [K11584]
* PPP3CA (5530): protein phosphatase 3 catalytic subunit alpha [K04348; EC 3.1.3.16]
* PPP3CB (5532): protein phosphatase 3 catalytic subunit beta [K04348; EC 3.1.3.16]
* PPP3CC (5533): protein phosphatase 3 catalytic subunit gamma [K04348; EC 3.1.3.16]
* PRKACA (5566): protein kinase cAMP-activated catalytic subunit alpha [K04345; EC 2.7.11.11]
* PRKACB (5567): protein kinase cAMP-activated catalytic subunit beta [K04345; EC 2.7.11.11]
* PRKACG (5568): protein kinase cAMP-activated catalytic subunit gamma [K04345; EC 2.7.11.11]
* PRKCA (5578): protein kinase C alpha [K02677; EC 2.7.11.13]
* PRKCB (5579): protein kinase C beta [K02677, K19662; EC 2.7.11.13, 2.7.11.13]
* PRKCG (5582): protein kinase C gamma [K02677, K19663; EC 2.7.11.13, 2.7.11.13]
* PPP2R2D (55844): protein phosphatase 2 regulatory subunit Bdelta [K04354]
* GNG12 (55970): G protein subunit gamma 12 [K04347]
* MAPK8 (5599): mitogen-activated protein kinase 8 [K04440; EC 2.7.11.24]
* MAPK11 (5600): mitogen-activated protein kinase 11 [K04441; EC 2.7.11.24]
* MAPK9 (5601): mitogen-activated protein kinase 9 [K04440; EC 2.7.11.24]
* MAPK10 (5602): mitogen-activated protein kinase 10 [K04440; EC 2.7.11.24]
* MAPK13 (5603): mitogen-activated protein kinase 13 [K04441; EC 2.7.11.24]
* GNB4 (59345): G protein subunit beta 4 [K04538]
* MAPK12 (6300): mitogen-activated protein kinase 12 [K04441; EC 2.7.11.24]
* SCN1A (6323): sodium voltage-gated channel alpha subunit 1 [K04833]
* CREB3L2 (64764): cAMP responsive element binding protein 3 like 2 [K09048]
* SLC6A3 (6531): solute carrier family 6 member 3 [K05036]
* SLC18A1 (6570): solute carrier family 18 member A1 [K08155]
* SLC18A2 (6571): solute carrier family 18 member A2 [K08155]
* TH (7054): tyrosine hydroxylase [K00501; EC 1.14.16.2]
* CACNA1A (773): calcium voltage-gated channel subunit alpha1 A [K04344]
* CACNA1B (774): calcium voltage-gated channel subunit alpha1 B [K04849]
* CACNA1C (775): calcium voltage-gated channel subunit alpha1 C [K04850]
* CACNA1D (776): calcium voltage-gated channel subunit alpha1 D [K04851]
* CALM1 (801): calmodulin 1 [K02183]
* CALM2 (805): calmodulin 2 [K02183]
* CALM3 (808): calmodulin 3 [K02183]
* CALML3 (810): calmodulin like 3 [K02183]
* CAMK2A (815): calcium/calmodulin dependent protein kinase II alpha [K04515; EC 2.7.11.17]
* CAMK2B (816): calcium/calmodulin dependent protein kinase II beta [K04515; EC 2.7.11.17]
* CAMK2D (817): calcium/calmodulin dependent protein kinase II delta [K04515; EC 2.7.11.17]
* CAMK2G (818): calcium/calmodulin dependent protein kinase II gamma [K04515; EC 2.7.11.17]
* PPP1R1B (84152): protein phosphatase 1 regulatory inhibitor subunit 1B [K15494]
* CREB3L3 (84699): cAMP responsive element binding protein 3 like 3 [K09048]
* CREB3L1 (90993): cAMP responsive element binding protein 3 like 1 [K09048]
* CALML4 (91860): calmodulin like 4 [K02183]
* GNG8 (94235): G protein subunit gamma 8 [K04544]
* CLOCK (9575): clock circadian regulator [K02223; EC 2.3.1.48]
* CREB5 (9586): cAMP responsive element binding protein 5 [K09047]

## Compounds on the reference map, across all species
Calcium cation; L-Tyrosine; Diacylglycerol; Potassium cation; 3,4-Dihydroxy-L-phenylalanine; 3',5'-Cyclic AMP; 3,4-Dihydroxyphenylacetate; D-myo-Inositol 1,4,5-trisphosphate; Sodium cation; Dopamine; Homovanillate; 3-Methoxytyramine

## Network elements
* DRD1-GNAS-AC-PKA signaling pathway (N00410): DA -> DRD1 -> GNAS -> ADCY5 -> cAMP -> PKA -> CREB
* Transport of dopamine to synaptic vesicle (N01040): Dopamine -- VMAT -> Dopamine(SV)
* Dopamine metabolism (N01530): Tyr+BH4 -- TH -> L-Dopa -- DDC -> Dopamine -- MAO -> DOPAL
* Transport of dopamine into the neuron (N01790): Dopamine(outer) -- DAT -> Dopamine(inner)
* Dopamine-DRD-GNAQ/S signaling pathway (N01897): Dopamine -> DRD1/5 -> (GNAQ,GNAS,GNAL) -> (PLCB,ADCY5)
* Dopamine-DRD-GNAI/O signaling pathway (N01898): Dopamine -> DRD -> (GNAI,GNAO) -| ADCY5
* Dopamine metabolism in astrocyte (N01918): Dopamine -- (COMT,LRTOMT) >> MAO >> ADH -> HVA

## Drugs
* Levodopa (JP19/USP/INN); Cocaine (USP); Haloperidol (JP19/USP/INN); Phloroglucinol (JAN); Reserpine (JP19/USP/INN); Ajmaline (JP19); Carbamazepine (JP19/USP/INN); Chlorpromazine (USP/INN); Clozapine (JAN/USP/INN); Disopyramide (JP19/USAN/INN); Droperidol (JP19/USP/INN); Lamotrigine (JAN/USP/INN); Lidocaine (JP19/USP/INN); Mazindol (JAN/USP/INN); Thioridazine (USP/INN); Thiothixene (USP); Mephenytoin (USP/INN); Triflupromazine (USP/INN); Methotrimeprazine (USP); Risperidone (JP19/USP/INN); Olanzapine (JAN/USP/INN); Quetiapine fumarate (JP19/USP); Procainamide hydrochloride (JP19/USP); Prochlorperazine maleate (JP19/USP); Prochlorperazine (JAN/USP/INN); Pergolide mesylate (USP); Perphenazine (JP19/USP/INN); Phenelzine sulfate (USP); Phenytoin (JP19/USP/INN); Oxcarbazepine (JAN/USP/INN); Zonisamide (JP19/USP/INN); Tetracaine (USP/INN); Benzocaine (USP/INN); Prilocaine (USP/INN); Carbidopa (USP); Pramipexole dihydrochloride (USP); Pimozide (JP19/USP/INN); Sertindole (USAN/INN); Fenoldopam mesylate (USP); Dopamine hydrochloride (JP19/USP); Disopyramide phosphate (JAN/USP); Flecainide acetate (JP19/USP); Mexiletine hydrochloride (JP19/USP); Propafenone hydrochloride (JP19/USP); Quinidine gluconate (USP); Quinidine polygalacturonate; Buspirone hydrochloride (USP); Metoclopramide (JP19/INN); Chloroprocaine hydrochloride (USP); Dibucaine (USP); Etidocaine hydrochloride; Mepivacaine hydrochloride (JP19/USP); Pramoxine hydrochloride (USP); Procaine hydrochloride (JP19/USP); Tetracaine hydrochloride (JP19/USP); Riluzole (JAN/USP/INN); Amantadine hydrochloride (JP19/USP); Bromocriptine mesylate (USP); Entacapone (JP19/USP/INN); Ropinirole hydrochloride (JAN/USP); Selegiline hydrochloride (JAN/USP); Tolcapone (JAN/USP/INN); Acetophenazine maleate (USAN); Chlorpromazine hydrochloride (JP19/USP); Chlorprothixene (JAN/USAN/INN); Fluphenazine hydrochloride (JAN/USP); Fluphenazine enanthate (JP19/USP); Fluphenazine decanoate (JAN/USP); Loxapine succinate (USP); Mesoridazine besylate (USP); Molindone hydrochloride (USP); Promazine hydrochloride (USP); Thioridazine hydrochloride (JP19/USP); Trifluoperazine hydrochloride (JAN/USP); Triflupromazine hydrochloride (JAN/USP); Bupropion hydrochloride (JAN/USP); Tranylcypromine sulfate (USP); Cabergoline (JP19/USP/INN); Sparteine (INN); Flupentixol (INN); Spiperone (JAN/USAN); Lazabemide hydrochloride (JAN/USAN); Bromperidol (JAN/USAN/INN); Thiethylperazine maleate (JAN/USP); Oxethazaine (JP19/USAN); Aripiprazole (JP19/USP/INN); Blonanserin (JP19/INN); Sulpiride (JP19/USAN/INN); Prilocaine hydrochloride (USP); Flopropione (JP19/INN); Levobupivacaine hydrochloride (JAN/USAN); Methylphenidate hydrochloride (JAN/USP); Zotepine (JAN/INN); Aprindine hydrochloride (JP19/USAN); Terguride (JAN/INN); Perazine maleate (JAN); Thioproperazine mesilate (JAN); Trifluoperazine maleate (JAN); Bupivacaine hydrochloride (USP); Cifenline succinate (USAN); Lisuride maleate (JAN); Nemonapride (JAN/INN); Opipramol hydrochloride (JAN/USAN); Pipamperone hydrochloride (JAN); Propericiazine (JAN); Talipexole hydrochloride (JAN); Levomepromazine hydrochloride (JAN/USAN); Tiapride hydrochloride (JP19); Mosapramine hydrochloride (JAN); Benserazide hydrochloride (JP19); Clebopride malate (JP19); Domperidone (JP19/USAN/INN); Benoxinate hydrochloride (USP); Pirmenol hydrochloride hydrate (JAN); Perazine dimalonate (JAN); Safrazine hydrochloride (JAN); Haloperidol decanoate (JAN/USP); Docarpamine (JAN/INN); Ziprasidone hydrochloride (USP); Apomorphine hydrochloride (USP); Prochlorperazine mesilate (JAN); Perphenazine maleate (JP19); Amphetamine sulfate (USP); Dextroamphetamine sulfate (USP); Lidocaine hydrochloride (JAN/USP); Tocainide hydrochloride (USP); Fosphenytoin sodium (USP); Ziprasidone mesylate (USAN); Methadone hydrochloride (JAN/USP); Phenytoin sodium (USP); Chlorprothixene hydrochloride (JAN); Fluphenazine maleate (JAN); Cocaine hydrochloride (JP19/USP); Sultopride hydrochloride (JAN); Metoclopramide hydrochloride (JAN); Dibucaine hydrochloride (JP19/USP); Flupentixol dihydrochloride (JAN); Sparteine sulfate (JAN/USAN); Methamphetamine hydrochloride (JP19/USP); Levomepromazine maleate (JP19/USAN); Quinidine sulfate (USP); Loxapine (USAN/INN); Thiethylperazine (USAN/INN); Toloxatone (INN); Brofaromine (INN); Moclobemide (USAN/INN); Rasagiline mesylate (USAN); Befloxatone (INN); Pargyline hydrochloride (USAN); Sibutramine hydrochloride (USP); Iproniazid (INN); Isocarboxazid (INN); Cimoxatone (INN); Acepromazine maleate (USP); Perazine fendizoate (JAN); Prochlorperazine edisylate (USP); Thiethylperazine malate (JAN); Thiothixene hydrochloride (USP); Clopenthixol (USAN); Pipamperone (USAN/INN); Trifluperidol (USAN/INN); Bromperidol decanoate (USAN); Benperidol (USAN/INN); Alentemol hydrobromide (USAN); Carphenazine maleate (USAN); Fananserin (USAN/INN); Iloperidone (USAN/INN); Mesoridazine (USAN/INN); Ocaperidone (USAN); Oxiperomide (USAN/INN); Pipotiazine palmitate (USAN); Tiospirone hydrochloride (USAN); Talampanel (INN); Itopride hydrochloride (JAN); Actisomide (USAN/INN); Adrogolide hydrochloride (USAN); Acamprosate calcium (JAN/USAN); Articaine hydrochloride (JAN/USP); Asenapine maleate (JAN/USAN); Benserazide (USAN/INN); Brasofensine maleate (USAN); Bromocriptine (USAN/INN); Aplindore fumarate (USAN); Armodafinil (USAN/INN); Ladostigil tartrate (USAN); Nitecapone (INN); Clorgiline (INN); Chlorpromazine hibenzate (JAN); Caroxazone (USAN/INN); Cifenline (USAN); Ciladopa hydrochloride (USAN); Clebopride (USAN); Zuclopenthixol (INN); Dexmethylphenidate hydrochloride (USAN); Selegiline (USAN/INN); Mofegiline hydrochloride (USAN); Dextroamphetamine (USAN); Diethylpropion hydrochloride (USP); Dizocilpine maleate (USAN); Dopexamine (USAN/INN); Dopexamine hydrochloride (USAN); Ecopipam hydrochloride (USAN); Encainide hydrochloride (USAN); Chlorpromazine phenolphthalinate (JAN); Perphenazine fendizoate (JAN); Ropivacaine hydrochloride (USP); Etryptamine acetate (USAN); Etidocaine (USAN/INN); Etilevodopa (USAN/INN); Farampator (USAN/INN); Gavestinel (USAN/INN); Ibopamine (USAN/INN); Indecainide hydrochloride (USAN); Lazabemide (USAN/INN); Lergotrile (USAN/INN); Lergotrile mesylate (USAN); Licostinel (USAN/INN); Lisdexamfetamine dimesylate (USAN); Lorajmine hydrochloride (USAN); Lurasidone hydrochloride (JAN/USAN); Perphenazine hydrochloride; Methyldopate hydrochloride (USP); Methylphenidate (USAN/INN); Metoclopramide hydrochloride (USP); Metopimazine (USAN/INN); Milacemide hydrochloride (USAN); Minaprine (USAN/INN); Minaprine hydrochloride (USAN); Napamezole hydrochloride (USAN); Naxagolide hydrochloride (USAN); Paliperidone (JAN/USP/INN); Paliperidone palmitate (JAN/USAN); Phenmetrazine hydrochloride (USP); Phentermine (USAN/INN); Phentermine hydrochloride (USP); Pramipexole (USAN/INN); Pyrovalerone hydrochloride (USAN); Quinelorane hydrochloride (USAN); Quinpirole hydrochloride (USAN); Radafaxine hydrochloride (USAN); Rotigotine (JAN/USAN/INN); Rufinamide (JAN/USP/INN); Sarizotan hydrochloride (USAN); Sibenadet hydrochloride (USAN); Sonepiprazole mesylate (USAN); Tocainide (USAN/INN); Transcainide (USAN/INN); Traxoprodil mesylate (USAN); Pirmenol hydrochloride (USAN); Bifeprunox (USAN/INN); Bifeprunox mesylate (USAN); Olanzapine pamoate (USAN); Tezampanel (USAN); Acamprosate (INN); Acepromazine (INN); Bromopride (INN); Alizapride (INN); Quinagolide (INN/BAN); Piribedil (INN); Budipine (INN); Melperone (INN); Amisulpride (INN); Levosulpiride (INN); Captodiame (BAN); Nialamide (INN); Iproclozide (INN); Amantadine (INN); Amfepramone (INN); Amfetamine (INN); Apomorphine (BAN); Articaine (INN); Benzfetamine (INN); Benzfetamine hydrochloride; Bupivacaine (USAN/INN); Alizapride hydrochloride; Budipine hydrochloride; Bupropion (INN); Buspirone (INN); Fosphenytoin sodium hydrate (JAN); Chloroprocaine (INN); Chlorprothixene acetate; Chlorprothixene citrate; Dexmethylphenidate (INN); Dihydroergocryptine; Dihydroergocryptine mesilate; Domperidone maleate; Dopamine (INN); Encainide (INN); Bupropion hydrobromide (USAN); Fenoldopam (INN); Flecainide (INN); Flupentixol decanoate; Fluphenazine (INN); Fosphenytoin (INN); Haloperidol lactate; Ibopamine hydrochloride; Iproniazid phosphate; Itopride (INN); Levobupivacaine (INN); Levomethadone (INN); Levomethadone hydrochloride; Lidocaine hydrochloride monohydrate; Lisdexamfetamine (INN); Lisuride (INN); Loxapine hydrochloride; Melperone hydrochloride; Mepivacaine (INN); Metamfetamine (INN); Methadone (BAN); Mexiletine (INN); Molindone (INN); Mosapramine (INN); Opipramol (INN); Oxetacaine hydrochloride; Oxybuprocaine (INN); Pergolide (INN); Perphenazine decanoate; Perphenazine enantate; Phenelzine (BAN); Polyphloroglucinol phosphate; Pipotiazine (INN); Pirlindole (INN); Pirlindole hydrochloride; Pirmenol (INN); Pramocaine (INN); Procainamide (INN); Procaine (INN); Promazine (INN); Propafenone (INN); Pargyline (INN); Quetiapine (INN); Quinagolide hydrochloride (BAN); Quinidine (BAN); Quinidine phenylethylbarbiturate; Rasagiline (USAN/INN); Ropinirole (USAN/INN); Ropivacaine (INN); Sibutramine (INN); Sultopride (INN); Talipexole (INN); Tetrabenazine (JAN/INN); Thioproperazine (INN); Tiapride (INN); Tranylcypromine (INN); Trifluoperazine (INN); Trifluperidol hydrochloride; Ziprasidone (INN); Zuclopenthixol acetate; Zuclopenthixol decanoate; Zuclopenthixol dihydrochloride; Perampanel (JAN/USAN); Zonampanel (INN/USAN); Eslicarbazepine (USAN/INN); Pardoprunox hydrochloride (USAN); Pardoprunox (USAN/INN); Eslicarbazepine acetate (USAN); Chlorpromazine tannate (JAN); Cariprazine hydrochloride (JAN/USAN); Mibampator (USAN/INN); Pridopidine (USAN/INN); Pridopidine hydrochloride (USAN); Cariprazine (USAN/INN); Ioflupane I 123 (USAN); Amitifadine (USAN); Amitifadine hydrochloride (USAN); Dasolampanel (USAN/INN); Dasolampanel etibutil (USAN); Dasolampanel etibutil tosylate (USAN); Safinamide (USAN/INN); Safinamide mesylate (USAN); Brexpiprazole (JAN/USAN/INN); Aripiprazole cavoxil (USAN); Aripiprazole lauroxil (USAN); Aripiprazole hydrate (JAN); Valbenazine (USAN/INN); Centanafadine (USAN/INN); Centanafadine hydrochloride (JAN/USAN); Dasotraline (USAN/INN); Deutetrabenazine (USAN/INN); Perampanel hydrate (JAN); Opicapone (JAN/USAN/INN); Rasagiline tartrate; Dasotraline hydrochloride (USAN); Valbenazine tosylate (USAN); Lumateperone (USAN/INN); Lumateperone tosylate (USAN); Midomafetamine (USAN/INN); Sembragiline (USAN/INN); Solriamfetol (USAN); Solriamfetol hydrochloride (USAN); Tavapadon (USAN/INN); Amphetamine aspartate monohydrate; Dextroamphetamine saccharate; Asenapine (INN); Mevidalen hydroxybenzoate (USAN); Mevidalen (USAN); Foslevodopa (JAN/USAN/INN); Trazpiroben (USAN/INN); Laduviglusib (USAN); Esmethadone (USAN); Esmethadone hydrochloride (USAN); Pesampator (USAN); Bliretrigine (JAN/INN); Mesocarb (INN); Razpipadon (USAN/INN); Onfasprodil (USAN/INN); Brilaroxazine (USAN/INN); Brilaroxazine hydrochloride (USAN); Midomafetamine hydrochloride (USAN); Osavampator (USAN/INN); Milsaperidone (USAN); Brexpiprazole fumarate hydrate (JAN); Glovadalen (USAN/INN); Deulumateperone (USAN/INN); Radiprodil (USAN/INN)

## Related pathways
* Tyrosine metabolism; Calcium signaling pathway; Synaptic vesicle cycle; Glutamatergic synapse; Parkinson disease

## References
* Beaulieu JM and Gainetdinov RR. The physiology, signaling, and pharmacology of dopamine receptors. Pharmacol Rev 63:182-217 (2011) doi:10.1124/pr.110.002642
* Neve KA et al. Dopamine receptor signaling. J Recept Signal Transduct Res 24:165-205 (2004) doi:10.1081/RRS-200029981
* Surmeier DJ et al. D1 and D2 dopamine-receptor modulation of striatal glutamatergic signaling in striatal medium spiny neurons. Trends Neurosci 30:228-35 (2007) doi:10.1016/j.tins.2007.03.008
* Knab AM and Lightfoot JT. Does the difference between physically active and couch potato lie in the dopamine system? Int J Biol Sci 6:133-50 (2010) doi:10.7150/ijbs.6.133
* Greengard P et al. Beyond the dopamine receptor: the DARPP-32/protein phosphatase-1 cascade. Neuron 23:435-47 (1999) doi:10.1016/S0896-6273(00)80798-9
* Hu XT et al. Dopamine D2 receptor-activated Ca2+ signaling modulates voltage-sensitive sodium currents in rat nucleus accumbens neurons. J Neurophysiol 93:1406-17 (2005) doi:10.1152/jn.00771.2004
* Beaulieu JM et al. The Akt-GSK-3 signaling cascade in the actions of dopamine. Trends Pharmacol Sci 28:166-72 (2007) doi:10.1016/j.tips.2007.02.006
* De Mei C et al. Getting specialized: presynaptic and postsynaptic dopamine D2 receptors. Curr Opin Pharmacol 9:53-8 (2009) doi:10.1016/j.coph.2008.12.002
* Seamans JK and Yang CR. The principal features and mechanisms of dopamine modulation in the prefrontal cortex. Prog Neurobiol 74:1-58 (2004) doi:10.1016/j.pneurobio.2004.05.006
* Yao WD et al. Dopaminergic signaling in dendritic spines. Biochem Pharmacol 75:2055-69 (2008) doi:10.1016/j.bcp.2008.01.018
* Li YC and Gao WJ. GSK-3beta activity and hyperdopamine-dependent behaviors. Neurosci Biobehav Rev 35:645-54 (2011) doi:10.1016/j.neubiorev.2010.08.001
* Tang TS and Bezprozvanny I. Dopamine receptor-mediated Ca(2+) signaling in striatal medium spiny neurons. J Biol Chem 279:42082-94 (2004) doi:10.1074/jbc.M407389200
* Bergson C et al. Dopamine receptor-interacting proteins: the Ca(2+) connection in dopamine signaling. Trends Pharmacol Sci 24:486-92 (2003) doi:10.1016/S0165-6147(03)00232-3
* Missale C et al. Dopamine receptors: from structure to function. Physiol Rev 78:189-225 (1998) PMID:9457173
* Quaak M et al. Genetic variation as a predictor of smoking cessation success. A promising preventive and intervention tool for chronic respiratory diseases? Eur Respir J 33:468-80 (2009) doi:10.1183/09031936.00056908
